Relations of Homo sapiens TTTY16 in Comparative Toxicogenomics Database, through Pathway Commons

TTTY16 is affected by Lactic Acid [PMID 30851411]; benzo[a]pyrene [PMID 27901495].